PRKCB (Homo sapiens): relations recorded in HumanCyc
Pathway Commons derived these pairs by rule from the database's reactions. Any PMIDs belong to those reactions, and may not test the pair.

PRKCB catalyses a step that follows the step catalysed by OGA [PMID 11788610].